Subunit: MMP14
Organism: Homo sapiens

Complexes listed under this subunit:
- TIMP1 x2, MMP14 x2 [PDB; PDB:3ma2]
- MMP14-CLDN1 complex: CLDN1, MMP14 [CORUM, Compleat; PMID 11382769]